Text mining of the figure suggests these Homo sapiens genes: TNF, IL6, IL36G

Caption: Exosomes in psoriasis pathogenesis. In psoriasis, keratinocyte exosomes promote neutrophil extracellular trap (NET) formation and pro-inflammatory cytokine expression in neutrophils via activating the NF-κB and p38/MAPK pathway and promote their proliferation and M1 polarization of macrophages via transferring miR-4505. Neutrophil exosomes containing olfactomedin 4 activate NF-κB and MAPK pathway in keratinocytes to promote expression of IL-1β, IL-36G, IL-18, TNF-α, and C-X-C motif chemokine ligands (CCLs). Macrophage exosomes manipulated the asymmetric division of keratinocytes via activating the Par3/mInsc/LGN signaling pathway. Mast cell-released exosomes transferred cytoplasmic PLA2 to CD1a-reactive psoriatic T cells inducing the production of IL-22 and IL-17A in psoriasis patients. In conclusion, exosome-mediated communication between activated keratinocytes and infiltrated immune cells contributes to the progression of psoriasis
Paper: Exosomes: The emerging mechanisms and potential clinical applications in dermatology. Honghao Yu, et al. Int J Biol Sci. 2024;20(5). PMC10929203, F1
Pathway figure: Exosomes in psoriasis pathogenesis
